# Mercaptopurine Action Pathway (SMP0000428, PW000267)

Organism: Homo sapiens
Category: Drug Action

## Description
Mercaptopurine is a purine antimetabolite prodrug that exerts cytotoxic effects via three mechanisms: via incorporation of thiodeoxyguanosine triphosphate into DNA and thioguanosine triphosphate into RNA, inhibition of de novo synthesis of purine nucleotides, and inhibition of Ras-related C3 botulinum toxin substrate 1, which induces apoptosis of activated T cells. Mercaptopurine travels through the bloodstream and is transported into cells via nucleoside transporters. Mercaptopurine is then converted to thioguanosince diphosphate through a series of metabolic reactions that produces the metabolic intermediates, thioinosine 5’-monophosphate, thioxanthine monophosphate, and thioguanosine monophosphate. Thioguanosine diphosphate is then converted via a thiodeoxyguanosine diphosphate intermediate to thiodeoxyguanosine triphosphate, which is incorporated into DNA. Thioguanosine diphosphate is also converted to thioguanosine triphosphate which is incorporated into RNA. The thioguanosine triphosphate metabolite also inhibits Ras-related C3 botulinum toxin substrate 1, a plasma membrane-associated small GTPase that regulates cellular processes, inducing apoptosis in activated T cells. Finally, de novo synthesis of purine nucleotides is inhibited by the methyl-thioinosine 5’-monophosphate metabolite, which inhibits amidophosphoribosyl-transferase, the enzyme that catalyzes one of the first steps in this pathway.

## Proteins
Equilibrative nucleoside transporter 1 (SLC29A1, Q99808); ATPase family AAA domain-containing protein 1 (ATAD1, Q8NBU5); Xanthine dehydrogenase/oxidase (XDH, P47989); Bis(5'-nucleosyl)-tetraphosphatase [asymmetrical] (NUDT2, P50583); Ribonucleoside-diphosphate reductase large subunit (RRM1, P23921); Ribonucleoside-diphosphate reductase subunit M2 (RRM2, P31350); Nucleoside diphosphate kinase 6 (NME6, O75414); ADP-sugar pyrophosphatase (NUDT5, Q9UKK9); Aldehyde oxidase (AOX1, Q06278); Phosphoribosylformylglycinamidine synthase (PFAS, O15067); Adenylosuccinate lyase (ADSL, P30566); Amidophosphoribosyltransferase (PPAT, Q06203); Trifunctional purine biosynthetic protein adenosine-3 (GART, P22102); GMP synthase [glutamine-hydrolyzing] (GMPS, P49915); cAMP and cAMP-inhibited cGMP 3',5'-cyclic phosphodiesterase 10A (PDE10A, Q9Y233); Ribose-phosphate pyrophosphokinase 3 (PRPS1L1, P21108); Adenylate kinase isoenzyme 1 (AK1, P00568); Adenylosuccinate synthetase isozyme 2 (ADSS2, P30520); Inosine-5'-monophosphate dehydrogenase 1 (IMPDH1, P20839); Bifunctional purine biosynthesis protein PURH (ATIC, P31939); Ectonucleoside triphosphate diphosphohydrolase 5 (ENTPD5, O75356); Thioredoxin (TXN, P10599); Multifunctional protein ADE2 (PAICS, P22234); cAMP-specific 3',5'-cyclic phosphodiesterase 4D (PDE4D, Q08499); Adenosine kinase (ADK, P55263); Guanylate cyclase soluble subunit alpha-2 (GUCY1A2, P33402); Guanylate cyclase soluble subunit beta-1 (GUCY1B1, Q02153); Purine nucleoside phosphorylase (PNP, P00491); Cytosolic purine 5'-nucleotidase (NT5C2, P49902); Solute carrier family 28 member 3 (SLC28A3, Q9HAS3); Multidrug resistance-associated protein 5 (ABCC5, O15440); Multidrug resistance-associated protein 4 (ABCC4, O15439); Adenine phosphoribosyltransferase (APRT, P07741); Inosine triphosphate pyrophosphatase (ITPA, Q9BY32); Hypoxanthine-guanine phosphoribosyltransferase (HPRT1, P00492); Adenosine deaminase (ADA, P00813); Adenylate cyclase type 2 (ADCY2, Q08462); AMP deaminase 1 (AMPD1, P23109); Guanylate kinase (GUK1, Q16774); GMP reductase 1 (GMPR, P36959); Thiopurine S-methyltransferase (TPMT, P51580); Guanine deaminase (GDA, Q9Y2T3); Deoxyguanosine kinase, mitochondrial (DGUOK, Q16854); Ectonucleoside triphosphate diphosphohydrolase 8 (ENTPD8, Q5MY95); Ras-related C3 botulinum toxin substrate 1 (RAC1, P63000); Sodium/nucleoside cotransporter 2 (SLC28A2, O43868); Equilibrative nucleoside transporter 2 (SLC29A2, Q14542)

## Metabolites
1-phosphatidyl-1D-myo-inositol 4-phosphate; 10-Formyltetrahydrofolate; 2'-Deoxyguanosine 5'-monophosphate; 5'-Phosphoribosyl-N-formylglycinamide; 5-Aminoimidazole ribonucleotide; 5-Aminoimidazole-4-carboxamide; 5-Phosphoribosylamine; 5-amino-1-(5-phospho-D-ribosyl)imidazole-4-carboxylate; 6-Mercaptopurine riboside; 6-Methylmercaptopurine; 6-Methylthiopurine 5'-monophosphate ribonucleotide; 6-Thioguanosine monophosphate; 6-Thioinosine-5'-monophosphate; 6-methylmercaptopurine riboside; 6-thiouric acid; 8-Hydroxythioguanine; AICAR; Adenine; Adenosine; Adenosine diphosphate; Adenosine diphosphate ribose; Adenosine monophosphate; Adenosine triphosphate; Adenylsuccinic acid; Ammonia; Carbon dioxide; D-Ribose 5-phosphate; Deoxyadenosine; Deoxyadenosine monophosphate; Deoxyadenosine triphosphate; Deoxyguanosine; Deoxyinosine; Deoxyribose 1-phosphate; Diguanosine tetraphosphate; Fumaric acid; Glycine; Glycineamideribotide; Guanine; Guanosine; Guanosine 2',3'-cyclic phosphate; Guanosine diphosphate; Guanosine monophosphate; Guanosine triphosphate; Hydrogen peroxide; Hypoxanthine; IDP; Inosine; Inosine triphosphate; Inosinic acid; L-Aspartic acid; L-Glutamic acid; L-Glutamine; Mercaptopurine; Methyl-thioguanosine monophosphate; NAD; NADH; NADP; NADPH; Oxygen; Phosphate; Phosphoribosyl formamidocarboxamide; Phosphoribosyl pyrophosphate; Phosphoribosylformylglycineamidine; Phosphoric acid; Pyrophosphate; Ribose 1-phosphate; S-Adenosylhomocysteine; S-Adenosylmethionine; SAICAR; Sodium; Tetrahydrofolic acid; Thiodeoxyguanosine 5'-diphosphate; Thioguanosine 5'-diphosphate; Thioguanosine 5'-triphosphate; Thioxanthine monophosphate; Uric acid; Water; Xanthine; Xanthosine; Xanthylic acid; cAMP; dADP; dGDP; dGTP

## Reactions and transport
1. Adenosine monophosphate + Adenosine triphosphate => 2 Adenosine diphosphate; catalysed by Adenylate kinase isoenzyme 1 (AK1); in Cytoplasm
2. Adenosine triphosphate + Guanosine diphosphate <=> Adenosine diphosphate + Guanosine triphosphate; catalysed by Nucleoside diphosphate kinase 6 (NME6); EC 2.7.4.6; in Cytoplasm
3. Guanosine triphosphate + Water => Guanosine diphosphate + Phosphate; catalysed by Ectonucleoside triphosphate diphosphohydrolase 8 (ENTPD8); EC 3.6.1.5; in Cell Membrane
4. Water + Diguanosine tetraphosphate => Guanosine monophosphate + Guanosine triphosphate; catalysed by Bis(5'-nucleosyl)-tetraphosphatase [asymmetrical] (NUDT2); EC 3.6.1.17; in Cytoplasm
5. Guanosine monophosphate + Adenosine triphosphate <=> Adenosine diphosphate + Guanosine diphosphate; catalysed by Guanylate kinase (GUK1); EC 2.7.4.8; in Cytoplasm
6. Guanosine monophosphate + Pyrophosphate <=> Phosphoribosyl pyrophosphate + Guanine; catalysed by Hypoxanthine-guanine phosphoribosyltransferase (HPRT1), Adenine phosphoribosyltransferase (APRT); EC 2.4.2.7; in Cytoplasm
7. Water + Guanine => Ammonia + Xanthine; catalysed by Guanine deaminase (GDA); EC 3.5.4.3; in Cytoplasm
8. Xanthine + Water + NAD => NADH + Uric acid; catalysed by Xanthine dehydrogenase/oxidase (XDH); in Peroxisome
9. Guanosine monophosphate + Water => Guanosine + Phosphoric acid; catalysed by Cytosolic purine 5'-nucleotidase (NT5C2); EC 3.1.3.5; in Cytoplasm
10. Guanosine + Phosphate <=> Ribose 1-phosphate + Guanine; catalysed by Purine nucleoside phosphorylase (PNP); EC 2.4.2.1; in Cytoplasm
11. Adenosine triphosphate + Water => Adenosine diphosphate + Phosphoric acid; catalysed by ATPase family AAA domain-containing protein 1 (ATAD1); EC 3.6.1.3; in Peroxisome
12. Water + Guanosine diphosphate => Phosphate + Guanosine monophosphate; catalysed by Ectonucleoside triphosphate diphosphohydrolase 5 (ENTPD5); in Endoplasmic Reticulum Membrane
13. Adenosine triphosphate => cAMP + Pyrophosphate; catalysed by Adenylate cyclase type 2 (ADCY2); EC 4.6.1.1; in Cytoplasm
14. Water + cAMP => Adenosine monophosphate; catalysed by cAMP-specific 3',5'-cyclic phosphodiesterase 4D (PDE4D); EC 3.1.4.53; in Cytoplasm
15. Adenosine monophosphate + Water <=> Inosinic acid + Ammonia; catalysed by AMP deaminase 1 (AMPD1); EC 3.5.4.6; in Cytoplasm
16. L-Aspartic acid + Inosinic acid + Guanosine triphosphate <=> Adenylsuccinic acid + Phosphate + Guanosine diphosphate; catalysed by Adenylosuccinate synthetase isozyme 2 (ADSS2); EC 6.3.4.4; in Cytoplasm
17. Adenylsuccinic acid <=> Fumaric acid + Adenosine monophosphate; catalysed by Adenylosuccinate lyase (ADSL); EC 4.3.2.2; in Cytoplasm
18. Inosinic acid + Water + NAD => NADH + Xanthylic acid; catalysed by Inosine-5'-monophosphate dehydrogenase 1 (IMPDH1); EC 1.1.1.205; in Cytoplasm
19. Xanthylic acid + Pyrophosphate <=> Phosphoribosyl pyrophosphate + Xanthine; catalysed by Hypoxanthine-guanine phosphoribosyltransferase (HPRT1); EC 2.4.2.8; in Cytoplasm
20. Adenosine triphosphate + Ammonia + Xanthylic acid => Adenosine monophosphate + Guanosine monophosphate + Pyrophosphate; catalysed by GMP synthase [glutamine-hydrolyzing] (GMPS); EC 6.3.5.2; in Cytoplasm
21. Water + Xanthylic acid => Xanthosine + Phosphate; catalysed by Cytosolic purine 5'-nucleotidase (NT5C2); EC 3.1.3.5; in Cytoplasm
22. Xanthosine + Phosphate <=> Ribose 1-phosphate + Xanthine; catalysed by Purine nucleoside phosphorylase (PNP); EC 2.4.2.1; in Cytoplasm
23. Inosinic acid + Pyrophosphate <=> Hypoxanthine + Phosphoribosyl pyrophosphate; catalysed by Hypoxanthine-guanine phosphoribosyltransferase (HPRT1); EC 2.4.2.8; in Cytoplasm
24. Hypoxanthine + Oxygen + Water => Xanthine + Hydrogen peroxide; catalysed by Xanthine dehydrogenase/oxidase (XDH); in Peroxisome
25. Inosinic acid + Ammonia + NADP <=> Guanosine monophosphate + NADPH; catalysed by GMP reductase 1 (GMPR); EC 1.7.1.7; in Cytoplasm
26. Inosinic acid + Water => Inosine + Phosphate; catalysed by Cytosolic purine 5'-nucleotidase (NT5C2); EC 3.1.3.5; in Cytoplasm
27. Inosine + Phosphate <=> Ribose 1-phosphate + Hypoxanthine; catalysed by Purine nucleoside phosphorylase (PNP); EC 2.4.2.1; in Cytoplasm
28. Inosinic acid + Water <=> Phosphoribosyl formamidocarboxamide; catalysed by Bifunctional purine biosynthesis protein PURH (ATIC); in Cytoplasm
29. Water + Guanosine triphosphate => Guanosine monophosphate + Pyrophosphate; catalysed by Inosine triphosphate pyrophosphatase (ITPA); EC 3.6.1.19; in Cytoplasm
30. Adenosine diphosphate ribose + Water => Adenosine monophosphate + D-Ribose 5-phosphate; catalysed by ADP-sugar pyrophosphatase (NUDT5); in Cytoplasm
31. Adenosine triphosphate + D-Ribose 5-phosphate <=> Adenosine monophosphate + Phosphoribosyl pyrophosphate; catalysed by Ribose-phosphate pyrophosphokinase 3 (PRPS1L1); EC 2.7.6.1; in Cytoplasm
32. Guanosine triphosphate => Guanosine 2',3'-cyclic phosphate + Pyrophosphate; catalysed by Guanylate cyclase (GUCY1B1, GUCY1A2); EC 4.6.1.2; in Cytoplasm
33. Water + Guanosine 2',3'-cyclic phosphate => Guanosine monophosphate; catalysed by cAMP and cAMP-inhibited cGMP 3',5'-cyclic phosphodiesterase 10A (PDE10A); in Cytoplasm
34. Deoxyadenosine monophosphate + Adenosine triphosphate <=> Adenosine diphosphate + dADP; catalysed by Adenylate kinase isoenzyme 1 (AK1); in Cytoplasm
35. dADP + Phosphate => Deoxyadenosine triphosphate + Water; catalysed by Ectonucleoside triphosphate diphosphohydrolase 5 (ENTPD5); in Endoplasmic Reticulum
36. Adenosine triphosphate + dADP <=> Deoxyadenosine triphosphate + Adenosine diphosphate; catalysed by Nucleoside diphosphate kinase 6 (NME6); EC 2.7.4.6; in Cytoplasm
37. dADP + Thioredoxin (TXN) + Water <=> Adenosine diphosphate + Thioredoxin (TXN); catalysed by Ribonucleoside-diphosphate reductase 1 (RRM1, RRM2); EC 1.17.4.1; in Cytosol
38. Adenosine monophosphate + Pyrophosphate <=> Phosphoribosyl pyrophosphate + Adenine; catalysed by Adenine phosphoribosyltransferase (APRT); EC 2.4.2.7; in Cytoplasm
39. Water + Adenosine => Inosine + Ammonia; catalysed by Adenosine deaminase (ADA); EC 3.5.4.4; in Cytoplasm
40. Deoxyadenosine monophosphate + Water <=> Deoxyadenosine + Phosphoric acid; catalysed by Cytosolic purine 5'-nucleotidase (NT5C2); EC 3.1.3.5; in Cytoplasm
41. Deoxyadenosine + Phosphate <=> Deoxyribose 1-phosphate + Adenine; catalysed by Purine nucleoside phosphorylase (PNP); EC 2.4.2.1; in Cytoplasm
42. Deoxyadenosine + Water <=> Deoxyinosine + Ammonia; catalysed by Adenosine deaminase (ADA); EC 3.5.4.4; in Cytoplasm
43. Deoxyinosine + Phosphate <=> Deoxyribose 1-phosphate + Hypoxanthine; catalysed by Purine nucleoside phosphorylase (PNP); EC 2.4.2.1; in Cytoplasm
44. L-Aspartic acid + 5-amino-1-(5-phospho-D-ribosyl)imidazole-4-carboxylate + Adenosine triphosphate <=> SAICAR + Adenosine diphosphate + Phosphoric acid; catalysed by Multifunctional protein ADE2 (PAICS); in Cytoplasm
45. SAICAR <=> Fumaric acid + AICAR; catalysed by Adenylosuccinate lyase (ADSL); EC 4.3.2.2; in Cytoplasm
46. AICAR + 10-Formyltetrahydrofolate <=> Tetrahydrofolic acid + Phosphoribosyl formamidocarboxamide; catalysed by Bifunctional purine biosynthesis protein PURH (ATIC); in Cytoplasm
47. AICAR + Pyrophosphate <=> 5-Aminoimidazole-4-carboxamide + Phosphoribosyl pyrophosphate; catalysed by Adenine phosphoribosyltransferase (APRT); EC 2.4.2.7; in Cytoplasm
48. 5-amino-1-(5-phospho-D-ribosyl)imidazole-4-carboxylate <=> 5-Aminoimidazole ribonucleotide + Carbon dioxide; catalysed by Multifunctional protein ADE2 (PAICS); in Cytoplasm
49. Glycine + 5-Phosphoribosylamine + Adenosine triphosphate => Adenosine diphosphate + Phosphate + Glycineamideribotide; catalysed by Trifunctional purine biosynthetic protein adenosine-3 (GART); in Cytoplasm
50. 10-Formyltetrahydrofolate + Glycineamideribotide => 5'-Phosphoribosyl-N-formylglycinamide + Tetrahydrofolic acid; catalysed by Trifunctional purine biosynthetic protein adenosine-3 (GART); in Cytoplasm
51. Water + Adenosine diphosphate <=> Adenosine monophosphate + Phosphoric acid; catalysed by Ectonucleoside triphosphate diphosphohydrolase 5 (ENTPD5); in Endoplasmic Reticulum Membrane
52. Adenosine + Phosphate <=> Ribose 1-phosphate + Adenine; catalysed by Purine nucleoside phosphorylase (PNP); EC 2.4.2.1; in Cytoplasm
53. Water + Adenosine triphosphate + 5'-Phosphoribosyl-N-formylglycinamide + L-Glutamine => L-Glutamic acid + Adenosine diphosphate + Phosphoric acid + Phosphoribosylformylglycineamidine; catalysed by Phosphoribosylformylglycinamidine synthase (PFAS); EC 6.3.5.3; in Cytoplasm
54. 5-Phosphoribosylamine + L-Glutamic acid + Pyrophosphate <=> Water + Phosphoribosyl pyrophosphate + L-Glutamine; catalysed by Amidophosphoribosyltransferase (PPAT); EC 2.4.2.14; in Cytoplasm
55. Adenosine triphosphate + Phosphoribosylformylglycineamidine => Phosphate + Adenosine diphosphate + 5-Aminoimidazole ribonucleotide; catalysed by Trifunctional purine biosynthetic protein adenosine-3 (GART); in Cytosol
56. L-Glutamine + Adenosine triphosphate + Thioxanthine monophosphate + Water => Adenosine monophosphate + 6-Thioguanosine monophosphate + Pyrophosphate; catalysed by GMP synthase [glutamine-hydrolyzing] (GMPS); EC 6.3.5.2; in Cytosol
57. 6-Thioguanosine monophosphate [Cytosol] + Adenosine triphosphate [Cytosol] + Water [Cytosol] => 6-Thioguanosine monophosphate [Extracellular Space] + Adenosine diphosphate [Cytosol] + Phosphate [Cytosol]; catalysed by Multidrug resistance-associated protein 4 (ABCC4) in Cell Membrane
58. 6-Thioguanosine monophosphate [Cytosol] + Adenosine triphosphate [Cytosol] + Water [Cytosol] => 6-Thioguanosine monophosphate [Extracellular Space] + Adenosine diphosphate [Cytosol] + Phosphate [Cytosol]; catalysed by Multidrug resistance-associated protein 5 (ABCC5) in Cell Membrane
59. 6-Thioguanosine monophosphate => Thioguanosine 5'-diphosphate; in Cytosol
60. Thioguanosine 5'-diphosphate => Thiodeoxyguanosine 5'-diphosphate; in Cytosol
61. Thiodeoxyguanosine 5'-diphosphate => 1-phosphatidyl-1D-myo-inositol 4-phosphate; in Cytosol
62. Thioguanosine 5'-diphosphate => Thioguanosine 5'-triphosphate; in Cytosol
63. 6-Thioguanosine monophosphate + S-Adenosylmethionine => S-Adenosylhomocysteine + Methyl-thioguanosine monophosphate; catalysed by Thiopurine S-methyltransferase (TPMT); EC 2.1.1.67; in Cytosol
64. Mercaptopurine + Phosphoribosyl pyrophosphate => 6-Thioinosine-5'-monophosphate; catalysed by Hypoxanthine-guanine phosphoribosyltransferase (HPRT1); EC 2.4.2.8; in Cytosol
65. 6-Thioinosine-5'-monophosphate [Cytosol] + Adenosine triphosphate [Cytosol] + Water [Cytosol] => 6-Thioinosine-5'-monophosphate [Extracellular Space] + Adenosine diphosphate [Cytosol] + Phosphate [Cytosol]; catalysed by Multidrug resistance-associated protein 5 (ABCC5) in Cell Membrane
66. 6-Thioinosine-5'-monophosphate [Cytosol] + Adenosine triphosphate [Cytosol] + Water [Cytosol] => 6-Thioinosine-5'-monophosphate [Extracellular Space] + Adenosine diphosphate [Cytosol] + Phosphate [Cytosol]; catalysed by Multidrug resistance-associated protein 4 (ABCC4) in Cell Membrane
67. 6-Thioinosine-5'-monophosphate => 6-Mercaptopurine riboside; in Cytosol
68. 6-Mercaptopurine riboside + S-Adenosylmethionine => S-Adenosylhomocysteine + 6-methylmercaptopurine riboside; catalysed by Thiopurine S-methyltransferase (TPMT); EC 2.1.1.67; in Cytoplasm
69. 6-Mercaptopurine riboside => Mercaptopurine; in Cytosol
70. Transport: Mercaptopurine [Cytosol] + Sodium [Cytosol] => Sodium [Extracellular Space] + Mercaptopurine [Extracellular Space]; transporter: Solute carrier family 28 member 3 (SLC28A3)
71. Transport: Sodium [Extracellular Space] + Mercaptopurine [Extracellular Space] => Mercaptopurine [Cytosol] + Sodium [Cytosol]; transporter: Sodium/nucleoside cotransporter 2 (SLC28A2)
72. Transport: Mercaptopurine [Cytosol] => Mercaptopurine [Extracellular Space]; transporter: Equilibrative nucleoside transporter 2 (SLC29A2)
73. Transport: Mercaptopurine [Cytosol] + Sodium [Cytosol] => Sodium [Extracellular Space] + Mercaptopurine [Extracellular Space]; transporter: Equilibrative nucleoside transporter 1 (SLC29A1)
74. Mercaptopurine + S-Adenosylmethionine => S-Adenosylhomocysteine + 6-Methylmercaptopurine; catalysed by Thiopurine S-methyltransferase (TPMT); EC 2.1.1.67; in Cytosol
75. Mercaptopurine => 8-Hydroxythioguanine; catalysed by Aldehyde oxidase (AOX1); in Cytosol
76. Water + Mercaptopurine + NAD => 6-thiouric acid + NADH; catalysed by Xanthine dehydrogenase/oxidase (XDH); in Peroxisome
77. NAD + 6-Thioinosine-5'-monophosphate + Water => Thioxanthine monophosphate + NADH; catalysed by Inosine-5'-monophosphate dehydrogenase 1 (IMPDH1); EC 1.1.1.205; in Cytosol
78. Thioxanthine monophosphate [Cytosol] + Adenosine triphosphate [Cytosol] + Water [Cytosol] => Thioxanthine monophosphate [Extracellular Space] + Adenosine diphosphate [Cytosol] + Phosphate [Cytosol]; catalysed by Multidrug resistance-associated protein 5 (ABCC5) in Cell Membrane
79. Thioxanthine monophosphate [Cytosol] + Adenosine triphosphate [Cytosol] + Water [Cytosol] => Thioxanthine monophosphate [Extracellular Space] + Adenosine diphosphate [Cytosol] + Phosphate [Cytosol]; catalysed by Multidrug resistance-associated protein 4 (ABCC4) in Cell Membrane
80. 6-Thioinosine-5'-monophosphate + S-Adenosylmethionine => S-Adenosylhomocysteine + 6-Methylthiopurine 5'-monophosphate ribonucleotide; catalysed by Thiopurine S-methyltransferase (TPMT); EC 2.1.1.67; in Cytosol
81. 6-Methylthiopurine 5'-monophosphate ribonucleotide + Adenosine triphosphate <=> Adenosine diphosphate + 6-methylmercaptopurine riboside; catalysed by Adenosine kinase (ADK); EC 2.7.1.20; in Cytoplasm
82. dGDP + Thioredoxin (TXN) + Water <=> Guanosine diphosphate + Thioredoxin (TXN); catalysed by Ribonucleoside-diphosphate reductase 1 (RRM1, RRM2); EC 1.17.4.1; in Cytosol
83. 2'-Deoxyguanosine 5'-monophosphate + Adenosine triphosphate <=> Adenosine diphosphate + dGDP; catalysed by Guanylate kinase (GUK1); EC 2.7.4.8; in Cytoplasm
84. Adenosine triphosphate + dGDP => dGTP + Adenosine diphosphate; catalysed by Nucleoside diphosphate kinase 6 (NME6); EC 2.7.4.6; in Cytoplasm
85. Deoxyguanosine + Phosphate <=> Deoxyribose 1-phosphate + Guanine; catalysed by Purine nucleoside phosphorylase (PNP); EC 2.4.2.1; in Cytoplasm
86. Water + Inosine triphosphate => IDP + Phosphate; catalysed by Ectonucleoside triphosphate diphosphohydrolase 8 (ENTPD8); EC 3.6.1.5; in Cytoplasm
87. IDP + Adenosine triphosphate <=> Inosine triphosphate + Adenosine diphosphate; catalysed by Nucleoside diphosphate kinase 6 (NME6); EC 2.7.4.6; in Cytoplasm
88. Water + Inosine triphosphate => Inosinic acid + Pyrophosphate; catalysed by Inosine triphosphate pyrophosphatase (ITPA); EC 3.6.1.19; in Cytoplasm
89. IDP + Water => Inosinic acid + Phosphate; catalysed by Ectonucleoside triphosphate diphosphohydrolase 8 (ENTPD8); EC 3.6.1.5; in Cytoplasm
90. 2'-Deoxyguanosine 5'-monophosphate + Water <=> Deoxyguanosine + Phosphate; catalysed by Cytosolic purine 5'-nucleotidase (NT5C2); EC 3.1.3.5; in Cytoplasm
91. Adenosine triphosphate + Deoxyguanosine <=> Adenosine diphosphate + 2'-Deoxyguanosine 5'-monophosphate; catalysed by Deoxyguanosine kinase (DGUOK); EC 2.7.1.113; in Mitochondrion

## Regulation
Inhibition (-): Methylthioinosine-5'-monophosphate Inhibition of Amidophosphoribosyltransferase; 6-Methylthiopurine 5'-monophosphate ribonucleotide [Cytosol]; Amidophosphoribosyltransferase (PPAT) [Cytosol]
Inhibition (-): Thioguanosine 5'-triphosphate Inhibition of Ras-related C3 botulinum toxin substrate 1; Ras-related C3 botulinum toxin substrate 1 (RAC1) [Cell Membrane]; Thioguanosine 5'-triphosphate [Cytosol]

## Linked pathways
Methylthioinosine-5'-monophosphate Inhibition of Amidophosphoribosyltransferase; Thioguanosine 5'-triphosphate Inhibition of Ras-related C3 botulinum toxin substrate 1; Pentose Phosphate Pathway (SMP0000031) via Phosphoribosyl pyrophosphate

## References
PMID 18506437, PMID 18685564, PMID 6300847, PMID 2341149, PMID 14702039, PMID 11875050, PMID 16384941, PMID 1969416, PMID 11110714, PMID 8089153, PMID 9453052, PMID 8644731, PMID 8316220